Sulfatase oxidation: steps and enzymes across species

Class: Protein modification. Curated in 12 organisms.

Members:
- Formylglycine-generating enzyme (EC 1.8.3.7), 6 proteins: L-cysteinyl-[sulfatase] + 2 a thiol + O2 = an organic disulfide + 3-oxo-L-alanyl-[sulfatase] + hydrogen sulfide + H2O + H(+)
- Serine-type anaerobic sulfatase-maturating enzyme (EC 1.1.98.7), 3 proteins: L-seryl-[sulfatase] + S-adenosyl-L-methionine = 3-oxo-L-alanyl-[sulfatase] + 5'-deoxyadenosine + L-methionine + H(+)
- Cysteine-type anaerobic sulfatase-maturating enzyme (EC 1.8.98.7), 3 proteins: L-cysteinyl-[sulfatase] + S-adenosyl-L-methionine + H2O = 3-oxo-L-alanyl-[sulfatase] + hydrogen sulfide + 5'-deoxyadenosine + L-methionine + 2 H(+)
